1,2-dichloroethylene
Mus musculus, Comparative Toxicogenomics Database, MeSH C035384

Interactions in context:
- 1,2-dichloroethylene inhibits the reaction [CYP2E1 protein results in increased oxidation of 1,3-butadiene] (PMID 10828257)
